A drug

## Properties
  Formula: C34H48O7. 2Na
  Exact mass: 614.3195
  Mol weight: 614.72

## Efficacy
  Anti-inflammatory, Anti-ulcerative

## Targets
  HSD11B1

## Pathways of the targets
  Steroid hormone biosynthesis (hsa00140)

Name of this drug: Carbenoxolone sodium (JAN/USAN)
KEGG drug D01899

## Classification
  Anatomical Therapeutic Chemical (ATC) classification > A ALIMENTARY TRACT AND METABOLISM > A02 DRUGS FOR ACID RELATED DISORDERS > A02B DRUGS FOR PEPTIC ULCER AND GASTRO-OESOPHAGEAL REFLUX DISEASE (GORD) > A02BX Other drugs for peptic ulcer and gastro-oesophageal reflux disease (GORD) > A02BX01 Carbenoxolone
  Target-based classification of drugs > Enzymes > Oxidoreductases (EC1) > Dehydrogenases > HSD11B1

## Comment
  Glycyrrhetinic acid derivative
  ATC code: A02BX01
  Chemical structure group: DG00024

## Cross-references
  CAS: 7421-40-1
  PubChem: 7848961
  ChEBI: 31351
  LigandBox: D01899
  J-GLOBAL: J8.933H
